STR2 (SGD:S000003891)
Organism: Saccharomyces cerevisiae S288C
Type: Gene Ontology causal activity model

Annotated activities:
- STR2 has cystathionine gamma-synthase activity [mutant phenotype: PMID 10821189]
- STR2 acts in sulfur compound metabolic process [mutant phenotype: PMID 10821189]
- STR2 acts in L-homocysteine biosynthetic process [mutant phenotype: PMID 10821189]
Other statements:
- STR2 (located in cytoplasm) [high throughput direct assay: PMID 14562095]
- STR2 (located in nucleus) [high throughput direct assay: PMID 14562095]